The Peptidase from Archaea and Bacteria-6 (PAB6) Family (TC 9.B.252)
============================================================

Transporter Classification Database family. Class 9: Incompletely Characterized Transport Systems; subclass 9.B: Putative transport proteins. Superfamily: CAAX Superfamily.

The Peptidase from Archaea and Bacteria-6 (PAB6) Family The proteins in this familyl are of ~ 190 - 250 aas in length and have at least 5 TMSs, but some have more. They are all from bacteria and archaea and are very diverse in sequence. Some members of the family are prepilin peptidases and are homologous to peptidases in TC families 1.A.54, 3.A.11, 3.A.15 and 9.B.1, 9.B.29, and 9.B.220, all members of the CAAX protease superfamily in TCDB. Therefore, these proteins are members of the CAAX Protease Superfamily.